Operon: yveF to padC operon
Species: Bacillus subtilis 168
Database: SubtiWiki

Genes in order:
1. yveF (BSU_34420): unknown
2. yveG (BSU_34410): unknown
3. padC (BSU_34400): phenolic acid decarboxylase

Repressed by: padR
